# Rh Deficiency Syndrome
Organism: Homo sapiens
Source: DisGeNet, disease

Members (3):
1. RHAG, RHCE, RHD